Reaction: UDP (MNXM1102128) + crocin-3 (MNXM1369547) + H(+) (MNXM1) = UDP-alpha-D-glucose (MNXM1364019) + beta-D-glucosyl crocetin (MNXM2503)
Mass and charge balanced.
Compounds:
- UDP (MNXM1102128; chebi:58223), C9H11N2O12P2, charge -3, SMILES O=C1C=CN([C@@H]2O[C@H](COP(=O)([O-])OP(=O)([O-])[O-])[C@@H](O)[C@H]2O)C(=O)N1
- crocin-3 (MNXM1369547; metacycM:CPD-8664), C32H43O14, charge -1, SMILES CC(/C=C/C=C(\C)C(=O)[O-])=C\C=C\C=C(C)\C=C\C=C(/C)C(=O)O[C@H]1O[C@H](CO[C@@H]2O[C@H](CO)[C@@H](O)[C@H](O)[C@H]2O)[C@@H](O)[C@H](O)[C@H]1O
- H(+) (MNXM1; mnx:PROTON), H, charge 1, SMILES [H+]
- UDP-alpha-D-glucose (MNXM1364019; chebi:58885), C15H22N2O17P2, charge -2, SMILES O=C1C=CN([C@@H]2O[C@H](COP(=O)([O-])OP(=O)([O-])O[C@H]3O[C@H](CO)[C@@H](O)[C@H](O)[C@H]3O)[C@@H](O)[C@H]2O)C(=O)N1
- beta-D-glucosyl crocetin (MNXM2503; chebi:62766), C26H33O9, charge -1, SMILES CC(/C=C/C=C(\C)C(=O)[O-])=C\C=C\C=C(C)\C=C\C=C(/C)C(=O)O[C@@H]1O[C@H](CO)[C@@H](O)[C@H](O)[C@H]1O

The same reaction in each source database:
- MetaCyc: UDP-alpha-D-glucose + beta-D-glucosyl crocetin => H+ + crocin-3 + UDP

Names: beta-D-glucosyl crocetin beta-1,6-glucosyltransferase
EC numbers: 2.4.1.330 (beta-D-glucosyl crocetin beta-1,6-glucosyltransferase)
Source identifiers: MetaCyc RXN-8472
MetaNetX MNXR197601
